Organism: Saccharomyces cerevisiae S288C
EC: 2.3.1.84, 3.1.1.-
Location: Cytoplasmic
General function: Involved in carboxylesterase activity
Specific function: Displays enzymatic activity both for medium-chain fatty acid (MCFA) ethyl ester synthesis and hydrolysis (esterase activity). MCFA are toxic for yeast and this enzyme could thus be involved in their detoxification by esterification

Metabolites:
Coenzyme A; Acetyl-CoA; isoamylol; isoamyl acetate; Isopentyl acetate; Isopentanol

Gene Ontology:
Function: hydrolase activity; hydrolase activity, acting on ester bonds; carboxylesterase activity; catalytic activity

References:
PMID 9169875, PMID 17322287, PMID 14562106, PMID 16361250

Protein: Medium-chain fatty acid ethyl ester synthase/esterase 1 (EEB1, YPL095C, UniProt Q02891); also called Alcohol O-acetyltransferase, Ethyl ester biosynthesis protein 1